Pathway figure: Sphingolipids act as critical bioactive signaling molecules to determine many aspects of cell fate and function
Paper: Targeting the Sphingolipid System as a Therapeutic Direction for Glioblastoma. Melinda N. Tea, et al. Cancers (Basel). 2020 Jan;12(1):111. PMC7017054, F2
Text mining of the figure suggests these Homo sapiens genes: MBTPS1

Caption: Sphingolipids act as critical bioactive signaling molecules to determine many aspects of cell fate and function. Central to the sphingolipid pathway is ceramide, a key mediator of the apoptotic response of cells to radiation and chemotherapeutic drugs. Ionizing radiation activates acid SMase to induce the conversion of sphingomyelin to ceramide. Chemotherapies including TMZ promote ceramide accumulation through multiple mechanisms, including the activation of ceramide synthases and N-SMase (shown in blue). Enhanced activity of other key enzymes involved in sphingolipid metabolism, including acid ceramidase, sphingosine kinases or glucosylceramide synthase (shown in red), represent mechanisms which GBM cells exploit to overcome existing therapies through reducing therapy-induced ceramide accumulation.
